CMP-N-glycoloylneuraminate biosynthesis

Organisms with evidence: Mus musculus
Source: MetaCyc

Identifier: PWY-6144
Pathway class: CMP-sugar Biosynthesis
Expected taxonomic range: Eukaryota

Steps:
1. CMP-N-acetyl-β-neuraminate + 2 ferrocytochrome b5 + oxygen + 2 H+ => CMP-N-glycoloyl-β-neuraminate + 2 ferricytochrome b5 + H2O (EC 1.14.18.2; 1.14.18.2-RXN)
   enzyme: cytidine monophosphate-N-acetylneuraminate hydroxylase [Mus musculus], encoded by Cmah (Q61419) + Cyb5r3 (Q9DCN2); inhibited by o-phenanthroline; located in cytosol

Genes (2): Cmah, Cyb5r3
